Reaction: SHP2 + ((IFNRJ2_activated)(SOCS1)(STAT1)) <-> ((IFNRJ2_activated)(SHP2)(SOCS1)(STAT1)) (SABIO-RK)

Mus musculus: enzyme, Cntfr (O88507), Jak1 (P52332), Ifna1 (P01572), Ptpn11 (P35235), Socs1 (O35716), Stat1 (P42225), Cntfr (O88507), Jak1 (P52332), Ifna1 (P01572), Socs1 (O35716), Stat1 (P42225), Ptpn11 (P35235). Source: Control mechanism of JAK/STAT signal transduction pathway (PMID 12527385).
  SHP2 + ((IFNRJ2_activated)(SOCS1)(STAT1)) + IFNRJ2_activated + ((IFNRJ2_activated)(SOCS1)(STAT1)) => ((IFNRJ2_activated)(SHP2)(SOCS1)(STAT1)) + ((IFNRJ2_activated)(SHP2)(SOCS1)(STAT1)) + IFNRJ2_activated; tissue liver; unimolecular rate constant 0.2 s^-1, concentration(SHP2) 1e-07 M, bimolecular rate constant 1e+06 M^-1 s^-1